Candidate Homo sapiens genes, from OCR of the figure and alias matching: ATP7B, MICE, TG, FASN, TIMP1
Candidate Mus musculus genes, from OCR of the figure and alias matching: Atp7b, Tg, Fasn, Timp1, wd

Caption: Under normal conditions, functional ATP7B maintains Cu homeostasis. Inactivating mutations of ATP7B cause Cu accumulation. Cu-induced oxidative stress causes sterol misbalance by down-regulating OHC (via Cyps) enzymes and up-regulating sulfotransferases (Sult1e1, Sult1a1, and Sult1b1), which inhibit LXR in murine WD. Activation of LXR/RXR using T0901317 reverses liver inflammation and fibrosis and partially improves liver function in advanced WD. In addition, lipid functions are improved despite Cu overload. Significant decreases in inflammation and fibrosis are primarily mediated by changes in the abundance of the protein components of the noncanonical TGFβ signaling pathway. Red arrows indicate the disease state, and green arrows indicate the effect of the LXR agonist.
Paper: Oxysterol misbalance critically contributes to Wilson disease pathogenesis. Som Dev, et al. Sci Adv. 2022 Oct;8(42):eadc9022. PMC9581482, F8
Pathway figure: Proposed model of LXR inhibition by oxysterol misbalance contributes to inflammation and fibrosis in murine WD
